Curated chemical-gene interactions, Comparative Toxicogenomics Database
Organism: Rattus norvegicus

Effects on cell and tissue processes:
- [Acrylamide results in increased cellular response to DNA damage stimulus] which results in increased abundance of the compound analog, in Hepatocytes, Cells, Cultured (PMID 34743026)
- [Aconitine affects guanine metabolic process] which results in increased abundance of the compound, in Heart (PMID 33236894)
- [Isoproterenol affects guanine metabolic process] which results in decreased abundance of the compound, in Heart (PMID 32924446)
- [methylmercuric chloride affects purine nucleotide metabolic process] which results in increased abundance of the compound, in Feces (PMID 31918252)

Compound: Guanine (MeSH D006147)
